Enzyme: TYK2
Organism: Homo sapiens
Modification: phosphorylation
Protein name: Non-receptor tyrosine-protein kinase TYK2

Substrates and sites (the sources may list a subunit or partner of the modifying enzyme):
- DUSP3: Tyr138 [SIGNOR; PMID 17785772]
- IFNAR1: Tyr466 [HPRD, KEA, PhosphoNetworks, PhosphoSite, REACH, SIGNOR, Sparser, phosphoELM; PMID 8605876, 8700538, 9677371, 20937132, 21949722, 21994561, 23223197]; Tyr481 [HPRD, KEA, PhosphoNetworks, PhosphoSite, SIGNOR, phosphoELM; PMID 7526154, 95059042]
- IL10RA: Tyr446 [HPRD, KEA, PhosphoNetworks, PhosphoSite, phosphoELM; PMID 10433356]; Tyr496 [HPRD, KEA, PhosphoNetworks, PhosphoSite, phosphoELM; PMID 10433356]
- IL13RA1: Tyr402 [KEA; PMID 10409622]
- RACK1: Tyr194 [KEA, PhosphoNetworks, PhosphoSite, phosphoELM; PMID 15240704]
- SIVA1: Tyr53 [PhosphoSite, Sparser; PMID 20727854]; Tyr162 [PhosphoSite]
- STAT1: Tyr701 [HPRD, KEA, PhosphoSite, REACH, SIGNOR, Sparser, phosphoELM; PMID 10918587, 11294897, 11839738, 12637327, 12817007, 15322115, 7543024, 7657660, 7690989, 10748192, 10982844, 11152457, 11438544, 7592750, 9355737, 23257612, 25172371, 31876380, 32694928]
- STAT2: Tyr690 [KEA, REACH, Sparser; PMID 8197134, 18989459, 20159032, 21949722, 21994561, 23223197, 31876380]
- STAT3: Tyr640 [PhosphoSite]
- STAT4: Tyr693 [REACH, RLIMS-P, SIGNOR, Sparser; PMID 16324152]
- STAT5B: Tyr699 [KEA; PMID 10830280, 11751923, 12411494]
- TYK2: Tyr292 [PhosphoSite]; Tyr1054 [HPRD, KEA, PhosphoSite, SIGNOR, phosphoELM; PMID 15659558, 8702790]; Tyr1055 [HPRD, KEA, PhosphoSite, SIGNOR, phosphoELM; PMID 15659558, 8702790]